Organism: Homo sapiens

Regulation collected from pathway and interaction resources:
1. AR (Androgen receptor) regulates transcription of [this gene product] [HTRIdb; PMID 20610535]
2. EGR1 (Early growth response protein 1) regulates transcription of [this gene product] [HOCOMOCO, PAZAR, DoRothEA confidence C; PMID 20690147]
3. FOXP3 (Forkhead box protein P3) regulates transcription of [this gene product] [HTRIdb; PMID 20554955]
4. Binding partners, no direction known: RCHY1 [HINT, InnateDB, IntAct, Lit-BM-17; PMID 21622095, 21988832]

Intercellular roles and location: intracellular, plasma membrane, transmembrane

Target: AIG1
Identifier: Q9NVV5
Protein name: Androgen-induced gene 1 protein